Pathway figure: Methyl Gallate Suppresses the Migration, Invasion, and Epithelial-Mesenchymal Transition of Hepatocellular Carcinoma Cells via the AMPK/NFKB Signaling Pathway in vitro and in vivo
Paper: Methyl Gallate Suppresses the Migration, Invasion, and Epithelial-Mesenchymal Transition of Hepatocellular Carcinoma Cells via the AMPK/NF-κB Signaling Pathway in vitro and in vivo . Huaguo Liang, et al. Front Pharmacol. 2022;13:894285. PMC9234279, F6
Text mining of the figure suggests these Homo sapiens genes: TIMP2, MMP2, MMP9, CDH1
Text mining of the figure suggests these Mus musculus genes: Mmp2, Mmp9, Cdh1

Caption: Methyl gallate inhibits migration, invasion and epithelial-mesenchymal transition of hepatocellular carcinoma through AMPK/NF-κB signaling pathway.
